Transport reactions in Saccharomyces cerevisiae S288C (part 5 of 8)
Subsystem of Dikicioglu2018 - Genome-scale metabolic model of Saccharomyces cerevisiae including comprehensive iron metabolism network (BioModels MODEL1709260000), a genome-scale metabolic model of Saccharomyces cerevisiae S288C. It holds 1308 reactions and 234 genes.
The model assigns no subsystems; reactions are grouped by the KEGG pathway of their KEGG reaction, so a group may be only a fragment of its pathway.

- 1-phosphatidyl-1D-myo-inositol (1-18:0, 2-16:1) [endoplasmic reticulum membrane] ⇌ 1-phosphatidyl-1D-myo-inositol (1-18:0, 2-16:1) [cell envelope]. 1-phosphatidyl-1D-myo-inositol (1-18:0, 2-16:1) transport, ER membrane-cell envelope, no gene assigned.
- 1-phosphatidyl-1D-myo-inositol (1-18:0, 2-16:1) [endoplasmic reticulum membrane] ⇌ 1-phosphatidyl-1D-myo-inositol (1-18:0, 2-16:1) [nucleus]. 1-phosphatidyl-1D-myo-inositol (1-18:0, 2-16:1) transport, ER membrane-nucleus, no gene assigned.
- 1-phosphatidyl-1D-myo-inositol (1-18:1, 2-16:1) [cytoplasm] ⇌ 1-phosphatidyl-1D-myo-inositol (1-18:1, 2-16:1) [endoplasmic reticulum membrane]. 1-phosphatidyl-1D-myo-inositol (1-18:1, 2-16:1) transport, cytoplasm-ER membrane, no gene assigned.
- 1-phosphatidyl-1D-myo-inositol (1-18:1, 2-16:1) [endoplasmic reticulum membrane] ⇌ 1-phosphatidyl-1D-myo-inositol (1-18:1, 2-16:1) [Golgi membrane]. 1-phosphatidyl-1D-myo-inositol (1-18:1, 2-16:1) transport, ER membrane-Golgi membrane, no gene assigned.
- 1-phosphatidyl-1D-myo-inositol (1-18:1, 2-16:1) [Golgi membrane] + mannosylinositol phosphorylceramide A (C24) [Golgi] → diglyceride (1-18:1, 2-16:1) [Golgi membrane] + inositol phosphomannosylinositol phosphoceramide A (C24) [Golgi]. inositolphosphotransferase (PI (1-18:1, 2-16:1) MIPC-A (C24)), encoded by IPT1 [YDR072C]. PMID 18296751, 9368028.
- 1-phosphatidyl-1D-myo-inositol (1-18:1, 2-16:1) [Golgi membrane] + mannosylinositol phosphorylceramide A (C26) [Golgi] → diglyceride (1-18:1, 2-16:1) [Golgi membrane] + inositol phosphomannosylinositol phosphoceramide A (C26) [Golgi]. inositolphosphotransferase (PI (1-18:1, 2-16:1) MIPC-A (C26)), encoded by IPT1 [YDR072C]. PMID 18296751, 9368028.
- 1-phosphatidyl-1D-myo-inositol (1-18:1, 2-16:1) [Golgi membrane] + mannosylinositol phosphorylceramide B' (C24) [Golgi] → diglyceride (1-18:1, 2-16:1) [Golgi membrane] + inositol phosphomannosylinositol phosphoceramide B' (C24) [Golgi]. inositolphosphotransferase (PI (1-18:1, 2-16:1) MIPC-B' (C24)), encoded by IPT1 [YDR072C]. PMID 18296751, 9368028.
- 1-phosphatidyl-1D-myo-inositol (1-18:1, 2-16:1) [Golgi membrane] + mannosylinositol phosphorylceramide B' (C26) [Golgi] → diglyceride (1-18:1, 2-16:1) [Golgi membrane] + inositol phosphomannosylinositol phosphoceramide B' (C26) [Golgi]. inositolphosphotransferase (PI (1-18:1, 2-16:1) MIPC-B' (C26)), encoded by IPT1 [YDR072C]. PMID 18296751, 9368028.
- 1-phosphatidyl-1D-myo-inositol (1-18:1, 2-16:1) [Golgi membrane] + mannosylinositol phosphorylceramide B (C24) [Golgi] → diglyceride (1-18:1, 2-16:1) [Golgi membrane] + inositol phosphomannosylinositol phosphoceramide B (C24) [Golgi]. inositolphosphotransferase (PI (1-18:1, 2-16:1) MIPC-B (C24)), encoded by IPT1 [YDR072C]. PMID 18296751, 9368028.
- 1-phosphatidyl-1D-myo-inositol (1-18:1, 2-16:1) [Golgi membrane] + mannosylinositol phosphorylceramide B (C26) [Golgi] → diglyceride (1-18:1, 2-16:1) [Golgi membrane] + inositol phosphomannosylinositol phosphoceramide B (C26) [Golgi]. inositolphosphotransferase (PI (1-18:1, 2-16:1) MIPC-B (C26)), encoded by IPT1 [YDR072C]. PMID 18296751, 9368028.
- 1-phosphatidyl-1D-myo-inositol (1-18:1, 2-16:1) [Golgi membrane] + mannosylinositol phosphorylceramide C (C24) [Golgi] → diglyceride (1-18:1, 2-16:1) [Golgi membrane] + inositol phosphomannosylinositol phosphoceramide C (C24) [Golgi]. inositolphosphotransferase (PI (1-18:1, 2-16:1) MIPC-C (C24)), encoded by IPT1 [YDR072C]. PMID 18296751, 9368028.
- 1-phosphatidyl-1D-myo-inositol (1-18:1, 2-16:1) [Golgi membrane] + mannosylinositol phosphorylceramide C (C26) [Golgi] → diglyceride (1-18:1, 2-16:1) [Golgi membrane] + inositol phosphomannosylinositol phosphoceramide C (C26) [Golgi]. inositolphosphotransferase (PI (1-18:1, 2-16:1) MIPC-C (C26)), encoded by IPT1 [YDR072C]. PMID 18296751, 9368028.
- 1-phosphatidyl-1D-myo-inositol (1-18:1, 2-16:1) [Golgi membrane] + mannosylinositol phosphorylceramide D (C24) [Golgi] → diglyceride (1-18:1, 2-16:1) [Golgi membrane] + inositol phosphomannosylinositol phosphoceramide D (C24) [Golgi]. inositolphosphotransferase (PI (1-18:1, 2-16:1) MIPC-D (C24)), encoded by IPT1 [YDR072C]. PMID 18296751, 9368028.
- 1-phosphatidyl-1D-myo-inositol (1-18:1, 2-16:1) [Golgi membrane] + mannosylinositol phosphorylceramide D (C26) [Golgi] → diglyceride (1-18:1, 2-16:1) [Golgi membrane] + inositol phosphomannosylinositol phosphoceramide D (C26) [Golgi]. inositolphosphotransferase (PI (1-18:1, 2-16:1) MIPC-D (C26)), encoded by IPT1 [YDR072C]. PMID 18296751, 9368028.
- 1-phosphatidyl-1D-myo-inositol (1-18:1, 2-16:1) [Golgi membrane] + ceramide-1 (C24) [Golgi] → diglyceride (1-18:1, 2-16:1) [Golgi membrane] + inositol-P-ceramide A (C24) [Golgi]. IPC synthase (PI (1-18:1, 2-16:1) ceramide-1 (C24)), encoded by KEI1 [YDR367W] and AUR1 [YKL004W]. PMID 18296751, 9092515.
- 1-phosphatidyl-1D-myo-inositol (1-18:1, 2-16:1) [Golgi membrane] + ceramide-1 (C26) [Golgi] → diglyceride (1-18:1, 2-16:1) [Golgi membrane] + inositol-P-ceramide A (C26) [Golgi]. IPC synthase (PI (1-18:1, 2-16:1) ceramide-1 (C26)), encoded by KEI1 [YDR367W] and AUR1 [YKL004W]. PMID 18296751, 9092515.
- 1-phosphatidyl-1D-myo-inositol (1-18:1, 2-16:1) [Golgi membrane] + ceramide-2 (C24) [Golgi] → diglyceride (1-18:1, 2-16:1) [Golgi membrane] + inositol-P-ceramide B (C24) [Golgi]. IPC synthase (PI (1-18:1, 2-16:1) ceramide-2 (C24)), encoded by KEI1 [YDR367W] and AUR1 [YKL004W]. PMID 18296751, 9092515.
- 1-phosphatidyl-1D-myo-inositol (1-18:1, 2-16:1) [Golgi membrane] + ceramide-2 (C26) [Golgi] → diglyceride (1-18:1, 2-16:1) [Golgi membrane] + inositol-P-ceramide B (C26) [Golgi]. IPC synthase (PI (1-18:1, 2-16:1) ceramide-2 (C26)), encoded by KEI1 [YDR367W] and AUR1 [YKL004W]. PMID 18296751, 9092515.
- 1-phosphatidyl-1D-myo-inositol (1-18:1, 2-16:1) [Golgi membrane] + ceramide-4 (C24) [Golgi] → diglyceride (1-18:1, 2-16:1) [Golgi membrane] + inositol-P-ceramide D (C24) [Golgi]. IPC synthase (PI (1-18:1, 2-16:1) ceramide-4 (C24)), encoded by KEI1 [YDR367W] and AUR1 [YKL004W]. PMID 18296751, 9092515.
- 1-phosphatidyl-1D-myo-inositol (1-18:1, 2-16:1) [Golgi membrane] + ceramide-4 (C26) [Golgi] → diglyceride (1-18:1, 2-16:1) [Golgi membrane] + inositol-P-ceramide D (C26) [Golgi]. IPC synthase (PI (1-18:1, 2-16:1) ceramide-4 (C26)), encoded by KEI1 [YDR367W] and AUR1 [YKL004W]. PMID 18296751, 9092515.
- 1-phosphatidyl-1D-myo-inositol (1-18:1, 2-16:1) [endoplasmic reticulum membrane] ⇌ 1-phosphatidyl-1D-myo-inositol (1-18:1, 2-16:1) [vacuolar membrane]. 1-phosphatidyl-1D-myo-inositol (1-18:1, 2-16:1) transport, ER membrane-vacuolar membrane, no gene assigned.
- 1-phosphatidyl-1D-myo-inositol (1-18:1, 2-16:1) [endoplasmic reticulum membrane] ⇌ 1-phosphatidyl-1D-myo-inositol (1-18:1, 2-16:1) [cell envelope]. 1-phosphatidyl-1D-myo-inositol (1-18:1, 2-16:1) transport, ER membrane-cell envelope, no gene assigned.
- 1-phosphatidyl-1D-myo-inositol (1-18:1, 2-16:1) [endoplasmic reticulum membrane] ⇌ 1-phosphatidyl-1D-myo-inositol (1-18:1, 2-16:1) [nucleus]. 1-phosphatidyl-1D-myo-inositol (1-18:1, 2-16:1) transport, ER membrane-nucleus, no gene assigned.
- 1-phosphatidyl-1D-myo-inositol (1-16:0, 2-18:1) [cytoplasm] ⇌ 1-phosphatidyl-1D-myo-inositol (1-16:0, 2-18:1) [endoplasmic reticulum membrane]. 1-phosphatidyl-1D-myo-inositol (1-16:0, 2-18:1) transport, cytoplasm-ER membrane, no gene assigned.
- 1-phosphatidyl-1D-myo-inositol (1-16:0, 2-18:1) [endoplasmic reticulum membrane] ⇌ 1-phosphatidyl-1D-myo-inositol (1-16:0, 2-18:1) [Golgi membrane]. 1-phosphatidyl-1D-myo-inositol (1-16:0, 2-18:1) transport, ER membrane-Golgi membrane, no gene assigned.
- 1-phosphatidyl-1D-myo-inositol (1-16:0, 2-18:1) [Golgi membrane] + mannosylinositol phosphorylceramide A (C24) [Golgi] → diglyceride (1-16:0, 2-18:1) [Golgi membrane] + inositol phosphomannosylinositol phosphoceramide A (C24) [Golgi]. inositolphosphotransferase (PI (1-16:0, 2-18:1) MIPC-A (C24)), encoded by IPT1 [YDR072C]. PMID 18296751, 9368028.
- 1-phosphatidyl-1D-myo-inositol (1-16:0, 2-18:1) [Golgi membrane] + mannosylinositol phosphorylceramide A (C26) [Golgi] → diglyceride (1-16:0, 2-18:1) [Golgi membrane] + inositol phosphomannosylinositol phosphoceramide A (C26) [Golgi]. inositolphosphotransferase (PI (1-16:0, 2-18:1) MIPC-A (C26)), encoded by IPT1 [YDR072C]. PMID 18296751, 9368028.
- 1-phosphatidyl-1D-myo-inositol (1-16:0, 2-18:1) [Golgi membrane] + mannosylinositol phosphorylceramide B' (C24) [Golgi] → diglyceride (1-16:0, 2-18:1) [Golgi membrane] + inositol phosphomannosylinositol phosphoceramide B' (C24) [Golgi]. inositolphosphotransferase (PI (1-16:0, 2-18:1) MIPC-B' (C24)), encoded by IPT1 [YDR072C]. PMID 18296751, 9368028.
- 1-phosphatidyl-1D-myo-inositol (1-16:0, 2-18:1) [Golgi membrane] + mannosylinositol phosphorylceramide B' (C26) [Golgi] → diglyceride (1-16:0, 2-18:1) [Golgi membrane] + inositol phosphomannosylinositol phosphoceramide B' (C26) [Golgi]. inositolphosphotransferase (PI (1-16:0, 2-18:1) MIPC-B' (C26)), encoded by IPT1 [YDR072C]. PMID 18296751, 9368028.
- 1-phosphatidyl-1D-myo-inositol (1-16:0, 2-18:1) [Golgi membrane] + mannosylinositol phosphorylceramide B (C24) [Golgi] → diglyceride (1-16:0, 2-18:1) [Golgi membrane] + inositol phosphomannosylinositol phosphoceramide B (C24) [Golgi]. inositolphosphotransferase (PI (1-16:0, 2-18:1) MIPC-B (C24)), encoded by IPT1 [YDR072C]. PMID 18296751, 9368028.
- 1-phosphatidyl-1D-myo-inositol (1-16:0, 2-18:1) [Golgi membrane] + mannosylinositol phosphorylceramide B (C26) [Golgi] → diglyceride (1-16:0, 2-18:1) [Golgi membrane] + inositol phosphomannosylinositol phosphoceramide B (C26) [Golgi]. inositolphosphotransferase (PI (1-16:0, 2-18:1) MIPC-B (C26)), encoded by IPT1 [YDR072C]. PMID 18296751, 9368028.
- 1-phosphatidyl-1D-myo-inositol (1-16:0, 2-18:1) [Golgi membrane] + mannosylinositol phosphorylceramide C (C24) [Golgi] → diglyceride (1-16:0, 2-18:1) [Golgi membrane] + inositol phosphomannosylinositol phosphoceramide C (C24) [Golgi]. inositolphosphotransferase (PI (1-16:0, 2-18:1) MIPC-C (C24)), encoded by IPT1 [YDR072C]. PMID 18296751, 9368028.
- 1-phosphatidyl-1D-myo-inositol (1-16:0, 2-18:1) [Golgi membrane] + mannosylinositol phosphorylceramide C (C26) [Golgi] → diglyceride (1-16:0, 2-18:1) [Golgi membrane] + inositol phosphomannosylinositol phosphoceramide C (C26) [Golgi]. inositolphosphotransferase (PI (1-16:0, 2-18:1) MIPC-C (C26)), encoded by IPT1 [YDR072C]. PMID 18296751, 9368028.
- 1-phosphatidyl-1D-myo-inositol (1-16:0, 2-18:1) [Golgi membrane] + mannosylinositol phosphorylceramide D (C24) [Golgi] → diglyceride (1-16:0, 2-18:1) [Golgi membrane] + inositol phosphomannosylinositol phosphoceramide D (C24) [Golgi]. inositolphosphotransferase (PI (1-16:0, 2-18:1) MIPC-D (C24)), encoded by IPT1 [YDR072C]. PMID 18296751, 9368028.
- 1-phosphatidyl-1D-myo-inositol (1-16:0, 2-18:1) [Golgi membrane] + mannosylinositol phosphorylceramide D (C26) [Golgi] → diglyceride (1-16:0, 2-18:1) [Golgi membrane] + inositol phosphomannosylinositol phosphoceramide D (C26) [Golgi]. inositolphosphotransferase (PI (1-16:0, 2-18:1) MIPC-D (C26)), encoded by IPT1 [YDR072C]. PMID 18296751, 9368028.
- 1-phosphatidyl-1D-myo-inositol (1-16:0, 2-18:1) [Golgi membrane] + ceramide-1 (C24) [Golgi] → diglyceride (1-16:0, 2-18:1) [Golgi membrane] + inositol-P-ceramide A (C24) [Golgi]. IPC synthase (PI (1-16:0, 2-18:1) ceramide-1 (C24)), encoded by KEI1 [YDR367W] and AUR1 [YKL004W]. PMID 18296751, 9092515.
- 1-phosphatidyl-1D-myo-inositol (1-16:0, 2-18:1) [Golgi membrane] + ceramide-1 (C26) [Golgi] → diglyceride (1-16:0, 2-18:1) [Golgi membrane] + inositol-P-ceramide A (C26) [Golgi]. IPC synthase (PI (1-16:0, 2-18:1) ceramide-1 (C26)), encoded by KEI1 [YDR367W] and AUR1 [YKL004W]. PMID 18296751, 9092515.
- 1-phosphatidyl-1D-myo-inositol (1-16:0, 2-18:1) [Golgi membrane] + ceramide-2 (C24) [Golgi] → diglyceride (1-16:0, 2-18:1) [Golgi membrane] + inositol-P-ceramide B (C24) [Golgi]. IPC synthase (PI (1-16:0, 2-18:1) ceramide-2 (C24)), encoded by KEI1 [YDR367W] and AUR1 [YKL004W]. PMID 18296751, 9092515.
- 1-phosphatidyl-1D-myo-inositol (1-16:0, 2-18:1) [Golgi membrane] + ceramide-2 (C26) [Golgi] → diglyceride (1-16:0, 2-18:1) [Golgi membrane] + inositol-P-ceramide B (C26) [Golgi]. IPC synthase (PI (1-16:0, 2-18:1) ceramide-2 (C26)), encoded by KEI1 [YDR367W] and AUR1 [YKL004W]. PMID 18296751, 9092515.
- 1-phosphatidyl-1D-myo-inositol (1-16:0, 2-18:1) [Golgi membrane] + ceramide-4 (C24) [Golgi] → diglyceride (1-16:0, 2-18:1) [Golgi membrane] + inositol-P-ceramide D (C24) [Golgi]. IPC synthase (PI (1-16:0, 2-18:1) ceramide-4 (C24)), encoded by KEI1 [YDR367W] and AUR1 [YKL004W]. PMID 18296751, 9092515.
- 1-phosphatidyl-1D-myo-inositol (1-16:0, 2-18:1) [Golgi membrane] + ceramide-4 (C26) [Golgi] → diglyceride (1-16:0, 2-18:1) [Golgi membrane] + inositol-P-ceramide D (C26) [Golgi]. IPC synthase (PI (1-16:0, 2-18:1) ceramide-4 (C26)), encoded by KEI1 [YDR367W] and AUR1 [YKL004W]. PMID 18296751, 9092515.
- 1-phosphatidyl-1D-myo-inositol (1-16:0, 2-18:1) [endoplasmic reticulum membrane] ⇌ 1-phosphatidyl-1D-myo-inositol (1-16:0, 2-18:1) [vacuolar membrane]. 1-phosphatidyl-1D-myo-inositol (1-16:0, 2-18:1) transport, ER membrane-vacuolar membrane, no gene assigned.
- 1-phosphatidyl-1D-myo-inositol (1-16:0, 2-18:1) [endoplasmic reticulum membrane] ⇌ 1-phosphatidyl-1D-myo-inositol (1-16:0, 2-18:1) [cell envelope]. 1-phosphatidyl-1D-myo-inositol (1-16:0, 2-18:1) transport, ER membrane-cell envelope, no gene assigned.
- 1-phosphatidyl-1D-myo-inositol (1-16:0, 2-18:1) [endoplasmic reticulum membrane] ⇌ 1-phosphatidyl-1D-myo-inositol (1-16:0, 2-18:1) [nucleus]. 1-phosphatidyl-1D-myo-inositol (1-16:0, 2-18:1) transport, ER membrane-nucleus, no gene assigned.
- 1-phosphatidyl-1D-myo-inositol (1-16:1, 2-18:1) [cytoplasm] ⇌ 1-phosphatidyl-1D-myo-inositol (1-16:1, 2-18:1) [endoplasmic reticulum membrane]. 1-phosphatidyl-1D-myo-inositol (1-16:1, 2-18:1) transport, cytoplasm-ER membrane, no gene assigned.
- 1-phosphatidyl-1D-myo-inositol (1-16:1, 2-18:1) [endoplasmic reticulum membrane] ⇌ 1-phosphatidyl-1D-myo-inositol (1-16:1, 2-18:1) [Golgi membrane]. 1-phosphatidyl-1D-myo-inositol (1-16:1, 2-18:1) transport, ER membrane-Golgi membrane, no gene assigned.
- 1-phosphatidyl-1D-myo-inositol (1-16:1, 2-18:1) [Golgi membrane] + mannosylinositol phosphorylceramide A (C24) [Golgi] → diglyceride (1-16:1, 2-18:1) [Golgi membrane] + inositol phosphomannosylinositol phosphoceramide A (C24) [Golgi]. inositolphosphotransferase (PI (1-16:1, 2-18:1) MIPC-A (C24)), encoded by IPT1 [YDR072C]. PMID 18296751, 9368028.
- 1-phosphatidyl-1D-myo-inositol (1-16:1, 2-18:1) [Golgi membrane] + mannosylinositol phosphorylceramide A (C26) [Golgi] → diglyceride (1-16:1, 2-18:1) [Golgi membrane] + inositol phosphomannosylinositol phosphoceramide A (C26) [Golgi]. inositolphosphotransferase (PI (1-16:1, 2-18:1) MIPC-A (C26)), encoded by IPT1 [YDR072C]. PMID 18296751, 9368028.
- 1-phosphatidyl-1D-myo-inositol (1-16:1, 2-18:1) [Golgi membrane] + mannosylinositol phosphorylceramide B' (C24) [Golgi] → diglyceride (1-16:1, 2-18:1) [Golgi membrane] + inositol phosphomannosylinositol phosphoceramide B' (C24) [Golgi]. inositolphosphotransferase (PI (1-16:1, 2-18:1) MIPC-B' (C24)), encoded by IPT1 [YDR072C]. PMID 18296751, 9368028.
- 1-phosphatidyl-1D-myo-inositol (1-16:1, 2-18:1) [Golgi membrane] + mannosylinositol phosphorylceramide B' (C26) [Golgi] → diglyceride (1-16:1, 2-18:1) [Golgi membrane] + inositol phosphomannosylinositol phosphoceramide B' (C26) [Golgi]. inositolphosphotransferase (PI (1-16:1, 2-18:1) MIPC-B' (C26)), encoded by IPT1 [YDR072C]. PMID 18296751, 9368028.
- 1-phosphatidyl-1D-myo-inositol (1-16:1, 2-18:1) [Golgi membrane] + mannosylinositol phosphorylceramide B (C24) [Golgi] → diglyceride (1-16:1, 2-18:1) [Golgi membrane] + inositol phosphomannosylinositol phosphoceramide B (C24) [Golgi]. inositolphosphotransferase (PI (1-16:1, 2-18:1) MIPC-B (C24)), encoded by IPT1 [YDR072C]. PMID 18296751, 9368028.
- 1-phosphatidyl-1D-myo-inositol (1-16:1, 2-18:1) [Golgi membrane] + mannosylinositol phosphorylceramide B (C26) [Golgi] → diglyceride (1-16:1, 2-18:1) [Golgi membrane] + inositol phosphomannosylinositol phosphoceramide B (C26) [Golgi]. inositolphosphotransferase (PI (1-16:1, 2-18:1) MIPC-B (C26)), encoded by IPT1 [YDR072C]. PMID 18296751, 9368028.
- 1-phosphatidyl-1D-myo-inositol (1-16:1, 2-18:1) [Golgi membrane] + mannosylinositol phosphorylceramide C (C24) [Golgi] → diglyceride (1-16:1, 2-18:1) [Golgi membrane] + inositol phosphomannosylinositol phosphoceramide C (C24) [Golgi]. inositolphosphotransferase (PI (1-16:1, 2-18:1) MIPC-C (C24)), encoded by IPT1 [YDR072C]. PMID 18296751, 9368028.
- 1-phosphatidyl-1D-myo-inositol (1-16:1, 2-18:1) [Golgi membrane] + mannosylinositol phosphorylceramide C (C26) [Golgi] → diglyceride (1-16:1, 2-18:1) [Golgi membrane] + inositol phosphomannosylinositol phosphoceramide C (C26) [Golgi]. inositolphosphotransferase (PI (1-16:1, 2-18:1) MIPC-C (C26)), encoded by IPT1 [YDR072C]. PMID 18296751, 9368028.
- 1-phosphatidyl-1D-myo-inositol (1-16:1, 2-18:1) [Golgi membrane] + mannosylinositol phosphorylceramide D (C24) [Golgi] → diglyceride (1-16:1, 2-18:1) [Golgi membrane] + inositol phosphomannosylinositol phosphoceramide D (C24) [Golgi]. inositolphosphotransferase (PI (1-16:1, 2-18:1) MIPC-D (C24)), encoded by IPT1 [YDR072C]. PMID 18296751, 9368028.
- 1-phosphatidyl-1D-myo-inositol (1-16:1, 2-18:1) [Golgi membrane] + mannosylinositol phosphorylceramide D (C26) [Golgi] → diglyceride (1-16:1, 2-18:1) [Golgi membrane] + inositol phosphomannosylinositol phosphoceramide D (C26) [Golgi]. inositolphosphotransferase (PI (1-16:1, 2-18:1) MIPC-D (C26)), encoded by IPT1 [YDR072C]. PMID 18296751, 9368028.
- 1-phosphatidyl-1D-myo-inositol (1-16:1, 2-18:1) [Golgi membrane] + ceramide-1 (C24) [Golgi] → diglyceride (1-16:1, 2-18:1) [Golgi membrane] + inositol-P-ceramide A (C24) [Golgi]. IPC synthase (PI (1-16:1, 2-18:1) ceramide-1 (C24)), encoded by KEI1 [YDR367W] and AUR1 [YKL004W]. PMID 18296751, 9092515.
- 1-phosphatidyl-1D-myo-inositol (1-16:1, 2-18:1) [Golgi membrane] + ceramide-1 (C26) [Golgi] → diglyceride (1-16:1, 2-18:1) [Golgi membrane] + inositol-P-ceramide A (C26) [Golgi]. IPC synthase (PI (1-16:1, 2-18:1) ceramide-1 (C26)), encoded by KEI1 [YDR367W] and AUR1 [YKL004W]. PMID 18296751, 9092515.
- 1-phosphatidyl-1D-myo-inositol (1-16:1, 2-18:1) [Golgi membrane] + ceramide-2 (C24) [Golgi] → diglyceride (1-16:1, 2-18:1) [Golgi membrane] + inositol-P-ceramide B (C24) [Golgi]. IPC synthase (PI (1-16:1, 2-18:1) ceramide-2 (C24)), encoded by KEI1 [YDR367W] and AUR1 [YKL004W]. PMID 18296751, 9092515.
- 1-phosphatidyl-1D-myo-inositol (1-16:1, 2-18:1) [Golgi membrane] + ceramide-2 (C26) [Golgi] → diglyceride (1-16:1, 2-18:1) [Golgi membrane] + inositol-P-ceramide B (C26) [Golgi]. IPC synthase (PI (1-16:1, 2-18:1) ceramide-2 (C26)), encoded by KEI1 [YDR367W] and AUR1 [YKL004W]. PMID 18296751, 9092515.
- 1-phosphatidyl-1D-myo-inositol (1-16:1, 2-18:1) [Golgi membrane] + ceramide-4 (C24) [Golgi] → diglyceride (1-16:1, 2-18:1) [Golgi membrane] + inositol-P-ceramide D (C24) [Golgi]. IPC synthase (PI (1-16:1, 2-18:1) ceramide-4 (C24)), encoded by KEI1 [YDR367W] and AUR1 [YKL004W]. PMID 18296751, 9092515.
- 1-phosphatidyl-1D-myo-inositol (1-16:1, 2-18:1) [Golgi membrane] + ceramide-4 (C26) [Golgi] → diglyceride (1-16:1, 2-18:1) [Golgi membrane] + inositol-P-ceramide D (C26) [Golgi]. IPC synthase (PI (1-16:1, 2-18:1) ceramide-4 (C26)), encoded by KEI1 [YDR367W] and AUR1 [YKL004W]. PMID 18296751, 9092515.
- 1-phosphatidyl-1D-myo-inositol (1-16:1, 2-18:1) [endoplasmic reticulum membrane] ⇌ 1-phosphatidyl-1D-myo-inositol (1-16:1, 2-18:1) [vacuolar membrane]. 1-phosphatidyl-1D-myo-inositol (1-16:1, 2-18:1) transport, ER membrane-vacuolar membrane, no gene assigned.
- 1-phosphatidyl-1D-myo-inositol (1-16:1, 2-18:1) [endoplasmic reticulum membrane] ⇌ 1-phosphatidyl-1D-myo-inositol (1-16:1, 2-18:1) [cell envelope]. 1-phosphatidyl-1D-myo-inositol (1-16:1, 2-18:1) transport, ER membrane-cell envelope, no gene assigned.
- 1-phosphatidyl-1D-myo-inositol (1-16:1, 2-18:1) [endoplasmic reticulum membrane] ⇌ 1-phosphatidyl-1D-myo-inositol (1-16:1, 2-18:1) [nucleus]. 1-phosphatidyl-1D-myo-inositol (1-16:1, 2-18:1) transport, ER membrane-nucleus, no gene assigned.
- 1-phosphatidyl-1D-myo-inositol (1-18:0, 2-18:1) [cytoplasm] ⇌ 1-phosphatidyl-1D-myo-inositol (1-18:0, 2-18:1) [endoplasmic reticulum membrane]. 1-phosphatidyl-1D-myo-inositol (1-18:0, 2-18:1) transport, cytoplasm-ER membrane, no gene assigned.
- 1-phosphatidyl-1D-myo-inositol (1-18:0, 2-18:1) [endoplasmic reticulum membrane] ⇌ 1-phosphatidyl-1D-myo-inositol (1-18:0, 2-18:1) [Golgi membrane]. 1-phosphatidyl-1D-myo-inositol (1-18:0, 2-18:1) transport, ER membrane-Golgi membrane, no gene assigned.
- 1-phosphatidyl-1D-myo-inositol (1-18:0, 2-18:1) [Golgi membrane] + mannosylinositol phosphorylceramide A (C24) [Golgi] → diglyceride (1-18:0, 2-18:1) [Golgi membrane] + inositol phosphomannosylinositol phosphoceramide A (C24) [Golgi]. inositolphosphotransferase (PI (1-18:0, 2-18:1) MIPC-A (C24)), encoded by IPT1 [YDR072C]. PMID 18296751, 9368028.
- 1-phosphatidyl-1D-myo-inositol (1-18:0, 2-18:1) [Golgi membrane] + mannosylinositol phosphorylceramide A (C26) [Golgi] → diglyceride (1-18:0, 2-18:1) [Golgi membrane] + inositol phosphomannosylinositol phosphoceramide A (C26) [Golgi]. inositolphosphotransferase (PI (1-18:0, 2-18:1) MIPC-A (C26)), encoded by IPT1 [YDR072C]. PMID 18296751, 9368028.
- 1-phosphatidyl-1D-myo-inositol (1-18:0, 2-18:1) [Golgi membrane] + mannosylinositol phosphorylceramide B' (C24) [Golgi] → diglyceride (1-18:0, 2-18:1) [Golgi membrane] + inositol phosphomannosylinositol phosphoceramide B' (C24) [Golgi]. inositolphosphotransferase (PI (1-18:0, 2-18:1) MIPC-B' (C24)), encoded by IPT1 [YDR072C]. PMID 18296751, 9368028.
- 1-phosphatidyl-1D-myo-inositol (1-18:0, 2-18:1) [Golgi membrane] + mannosylinositol phosphorylceramide B' (C26) [Golgi] → diglyceride (1-18:0, 2-18:1) [Golgi membrane] + inositol phosphomannosylinositol phosphoceramide B' (C26) [Golgi]. inositolphosphotransferase (PI (1-18:0, 2-18:1) MIPC-B' (C26)), encoded by IPT1 [YDR072C]. PMID 18296751, 9368028.
- 1-phosphatidyl-1D-myo-inositol (1-18:0, 2-18:1) [Golgi membrane] + mannosylinositol phosphorylceramide B (C24) [Golgi] → diglyceride (1-18:0, 2-18:1) [Golgi membrane] + inositol phosphomannosylinositol phosphoceramide B (C24) [Golgi]. inositolphosphotransferase (PI (1-18:0, 2-18:1) MIPC-B (C24)), encoded by IPT1 [YDR072C]. PMID 18296751, 9368028.
- 1-phosphatidyl-1D-myo-inositol (1-18:0, 2-18:1) [Golgi membrane] + mannosylinositol phosphorylceramide B (C26) [Golgi] → diglyceride (1-18:0, 2-18:1) [Golgi membrane] + inositol phosphomannosylinositol phosphoceramide B (C26) [Golgi]. inositolphosphotransferase (PI (1-18:0, 2-18:1) MIPC-B (C26)), encoded by IPT1 [YDR072C]. PMID 18296751, 9368028.
- 1-phosphatidyl-1D-myo-inositol (1-18:0, 2-18:1) [Golgi membrane] + mannosylinositol phosphorylceramide C (C24) [Golgi] → diglyceride (1-18:0, 2-18:1) [Golgi membrane] + inositol phosphomannosylinositol phosphoceramide C (C24) [Golgi]. inositolphosphotransferase (PI (1-18:0, 2-18:1) MIPC-C (C24)), encoded by IPT1 [YDR072C]. PMID 18296751, 9368028.
- 1-phosphatidyl-1D-myo-inositol (1-18:0, 2-18:1) [Golgi membrane] + mannosylinositol phosphorylceramide C (C26) [Golgi] → diglyceride (1-18:0, 2-18:1) [Golgi membrane] + inositol phosphomannosylinositol phosphoceramide C (C26) [Golgi]. inositolphosphotransferase (PI (1-18:0, 2-18:1) MIPC-C (C26)), encoded by IPT1 [YDR072C]. PMID 18296751, 9368028.
- 1-phosphatidyl-1D-myo-inositol (1-18:0, 2-18:1) [Golgi membrane] + mannosylinositol phosphorylceramide D (C24) [Golgi] → diglyceride (1-18:0, 2-18:1) [Golgi membrane] + inositol phosphomannosylinositol phosphoceramide D (C24) [Golgi]. inositolphosphotransferase (PI (1-18:0, 2-18:1) MIPC-D (C24)), encoded by IPT1 [YDR072C]. PMID 18296751, 9368028.
- 1-phosphatidyl-1D-myo-inositol (1-18:0, 2-18:1) [Golgi membrane] + mannosylinositol phosphorylceramide D (C26) [Golgi] → diglyceride (1-18:0, 2-18:1) [Golgi membrane] + inositol phosphomannosylinositol phosphoceramide D (C26) [Golgi]. inositolphosphotransferase (PI (1-18:0, 2-18:1) MIPC-D (C26)), encoded by IPT1 [YDR072C]. PMID 18296751, 9368028.
- 1-phosphatidyl-1D-myo-inositol (1-18:0, 2-18:1) [Golgi membrane] + ceramide-1 (C24) [Golgi] → diglyceride (1-18:0, 2-18:1) [Golgi membrane] + inositol-P-ceramide A (C24) [Golgi]. IPC synthase (PI (1-18:0, 2-18:1) ceramide-1 (C24)), encoded by KEI1 [YDR367W] and AUR1 [YKL004W]. PMID 18296751, 9092515.
- 1-phosphatidyl-1D-myo-inositol (1-18:0, 2-18:1) [Golgi membrane] + ceramide-1 (C26) [Golgi] → diglyceride (1-18:0, 2-18:1) [Golgi membrane] + inositol-P-ceramide A (C26) [Golgi]. IPC synthase (PI (1-18:0, 2-18:1) ceramide-1 (C26)), encoded by KEI1 [YDR367W] and AUR1 [YKL004W]. PMID 18296751, 9092515.
- 1-phosphatidyl-1D-myo-inositol (1-18:0, 2-18:1) [Golgi membrane] + ceramide-2 (C24) [Golgi] → diglyceride (1-18:0, 2-18:1) [Golgi membrane] + inositol-P-ceramide B (C24) [Golgi]. IPC synthase (PI (1-18:0, 2-18:1) ceramide-2 (C24)), encoded by KEI1 [YDR367W] and AUR1 [YKL004W]. PMID 18296751, 9092515.
- 1-phosphatidyl-1D-myo-inositol (1-18:0, 2-18:1) [Golgi membrane] + ceramide-2 (C26) [Golgi] → diglyceride (1-18:0, 2-18:1) [Golgi membrane] + inositol-P-ceramide B (C26) [Golgi]. IPC synthase (PI (1-18:0, 2-18:1) ceramide-2 (C26)), encoded by KEI1 [YDR367W] and AUR1 [YKL004W]. PMID 18296751, 9092515.
- 1-phosphatidyl-1D-myo-inositol (1-18:0, 2-18:1) [Golgi membrane] + ceramide-4 (C24) [Golgi] → diglyceride (1-18:0, 2-18:1) [Golgi membrane] + inositol-P-ceramide D (C24) [Golgi]. IPC synthase (PI (1-18:0, 2-18:1) ceramide-4 (C24)), encoded by KEI1 [YDR367W] and AUR1 [YKL004W]. PMID 18296751, 9092515.
- 1-phosphatidyl-1D-myo-inositol (1-18:0, 2-18:1) [Golgi membrane] + ceramide-4 (C26) [Golgi] → diglyceride (1-18:0, 2-18:1) [Golgi membrane] + inositol-P-ceramide D (C26) [Golgi]. IPC synthase (PI (1-18:0, 2-18:1) ceramide-4 (C26)), encoded by KEI1 [YDR367W] and AUR1 [YKL004W]. PMID 18296751, 9092515.
- 1-phosphatidyl-1D-myo-inositol (1-18:0, 2-18:1) [endoplasmic reticulum membrane] ⇌ 1-phosphatidyl-1D-myo-inositol (1-18:0, 2-18:1) [vacuolar membrane]. 1-phosphatidyl-1D-myo-inositol (1-18:0, 2-18:1) transport, ER membrane-vacuolar membrane, no gene assigned.
- 1-phosphatidyl-1D-myo-inositol (1-18:0, 2-18:1) [endoplasmic reticulum membrane] ⇌ 1-phosphatidyl-1D-myo-inositol (1-18:0, 2-18:1) [cell envelope]. 1-phosphatidyl-1D-myo-inositol (1-18:0, 2-18:1) transport, ER membrane-cell envelope, no gene assigned.
- 1-phosphatidyl-1D-myo-inositol (1-18:0, 2-18:1) [endoplasmic reticulum membrane] ⇌ 1-phosphatidyl-1D-myo-inositol (1-18:0, 2-18:1) [nucleus]. 1-phosphatidyl-1D-myo-inositol (1-18:0, 2-18:1) transport, ER membrane-nucleus, no gene assigned.
- 1-phosphatidyl-1D-myo-inositol (1-18:1, 2-18:1) [cytoplasm] ⇌ 1-phosphatidyl-1D-myo-inositol (1-18:1, 2-18:1) [endoplasmic reticulum membrane]. 1-phosphatidyl-1D-myo-inositol (1-18:1, 2-18:1) transport, cytoplasm-ER membrane, no gene assigned.
- 1-phosphatidyl-1D-myo-inositol (1-18:1, 2-18:1) [endoplasmic reticulum membrane] ⇌ 1-phosphatidyl-1D-myo-inositol (1-18:1, 2-18:1) [Golgi membrane]. 1-phosphatidyl-1D-myo-inositol (1-18:1, 2-18:1) transport, ER membrane-Golgi membrane, no gene assigned.
- 1-phosphatidyl-1D-myo-inositol (1-18:1, 2-18:1) [Golgi membrane] + mannosylinositol phosphorylceramide A (C24) [Golgi] → diglyceride (1-18:1, 2-18:1) [Golgi membrane] + inositol phosphomannosylinositol phosphoceramide A (C24) [Golgi]. inositolphosphotransferase (PI (1-18:1, 2-18:1) MIPC-A (C24)), encoded by IPT1 [YDR072C]. PMID 18296751, 9368028.
- 1-phosphatidyl-1D-myo-inositol (1-18:1, 2-18:1) [Golgi membrane] + mannosylinositol phosphorylceramide A (C26) [Golgi] → diglyceride (1-18:1, 2-18:1) [Golgi membrane] + inositol phosphomannosylinositol phosphoceramide A (C26) [Golgi]. inositolphosphotransferase (PI (1-18:1, 2-18:1) MIPC-A (C26)), encoded by IPT1 [YDR072C]. PMID 18296751, 9368028.
- 1-phosphatidyl-1D-myo-inositol (1-18:1, 2-18:1) [Golgi membrane] + mannosylinositol phosphorylceramide B' (C24) [Golgi] → diglyceride (1-18:1, 2-18:1) [Golgi membrane] + inositol phosphomannosylinositol phosphoceramide B' (C24) [Golgi]. inositolphosphotransferase (PI (1-18:1, 2-18:1) MIPC-B' (C24)), encoded by IPT1 [YDR072C]. PMID 18296751, 9368028.
- 1-phosphatidyl-1D-myo-inositol (1-18:1, 2-18:1) [Golgi membrane] + mannosylinositol phosphorylceramide B' (C26) [Golgi] → diglyceride (1-18:1, 2-18:1) [Golgi membrane] + inositol phosphomannosylinositol phosphoceramide B' (C26) [Golgi]. inositolphosphotransferase (PI (1-18:1, 2-18:1) MIPC-B' (C26)), encoded by IPT1 [YDR072C]. PMID 18296751, 9368028.